Candidate Homo sapiens genes, from OCR of the figure and alias matching: ULK1, MTOR, SIRT1

Caption: Cross‐talk with key signaling pathways in diseases. The central role of AMPK and SIRT1 in integrating metabolic signals (Glucose uptake, Mitochondrial biogenesis), autophagy processes (mTOR/ULK1), inflammation (NF‐κB), and tumor signaling (Wnt/β‐catenin). PGC‐1α is a key effector for mitochondrial function downstream of SIRT1/AMPK. Dysregulation of these interconnected pathways is important to many diseases
Paper: AMPK/SIRT1/PGC‐1α Signaling Pathway: Molecular Mechanisms and Targeted Strategies From Energy Homeostasis Regulation to Disease Therapy. Junyang Chen, et al. CNS Neurosci Ther. 2025 Nov;31(11). PMC12635776, F2
Pathway figure: Cross‐talk with key signaling pathways in diseases
